A biosynthetic gene cluster
Organism: Streptomyces rimosus (NCBI taxon 1927)
Biosynthetic class: PKS
Locus: CP025551.1, positions 628015-655782. Evidence linking the locus to the compound: Gene expression correlated with compound production [doi:10.1186/s12934-023-02215-x]; Knock-out studies [doi:10.1186/s12934-023-02215-x]; Heterologous expression [doi:10.1128/jb.171.2.887-895.1989]
Annotation: completeness unknown, quality questionable.

Genes, in cluster order
- oxyTA1 (AAZ78324.1): OxyTA1. predicted role: regulatory
- oxyA (AAZ78325.1): OxyA. predicted role: biosynthetic; domain order PKS_KS(Iterative-KS)
- oxyB (AAZ78326.1): OxyB. predicted role: biosynthetic; domain order PKS_KS(Modular-KS)
- oxyC (AAZ78327.1): OxyC. predicted role: biosynthetic, additional; domain order ACP
- oxyD (AAZ78328.1): OxyD. predicted role: biosynthetic, additional; domains GATase_7, Asn_synthase
- oxyE (AAZ78329.1): OxyE. predicted role: biosynthetic, additional
- oxyF (AAZ78330.1): OxyF. predicted role: biosynthetic, additional
- oxyG (AAZ78331.1): OxyG
- oxyI (AAZ78332.2): OxyI
- oxyJ (AAZ78333.1): OxyJ. predicted role: biosynthetic, additional; domain order PKS_KR
- oxyK (AAZ78334.2): OxyK. predicted role: biosynthetic, additional; domain order Polyketide_cyc2 - Polyketide_cyc2
- oxyL (AAZ78335.1): OxyL. predicted role: biosynthetic, additional
- oxyM (AAZ78336.1): OxyM. predicted role: biosynthetic, additional; domain order PKS_KR
- oxyN (AAZ78337.1): OxyN
- oxyO (AAZ78338.1): OxyO. predicted role: other
- oxyP (AAZ78339.1): OxyP. predicted role: biosynthetic, additional; domain order PKS_AT
- oxyQ (AAZ78340.1): OxyQ. predicted role: biosynthetic, additional; domain order Aminotran_1_2
- oxyR (AAZ78341.1): OxyR
- oxyS (AAZ78342.1): OxyS. predicted role: biosynthetic, additional
- oxyT (AAZ78343.1): OxyT. predicted role: biosynthetic, additional

References: doi:10.1186/s12934-023-02215-x, doi:10.1128/jb.171.2.887-895.1989

This cluster makes oxytetracycline (MIBiG BGC0000254).

Compounds
- oxytetracycline: C22H24N2O9, 460.1482 Da; SMILES C[C@@]1([C@H]2[C@@H]([C@H]3[C@@H](C(=O)/C(=C(\N)/O)/C(=O)[C@]3(C(=O)C2=C(C4=C1C=CC=C4O)O)O)N(C)C)O)O; bioactivity: antibacterial; database ids pubchem:5280972